CUE2 (SGD:S000001573)
GO-CAM causal activity model. Organism: Saccharomyces cerevisiae S288C.

Annotated activities:
- CUE2 has endonuclease activity [direct assay: PMID 31219035]
- CUE2 acts in nuclear-transcribed mRNA catabolic process, no-go decay [direct assay: PMID 31219035]
- CUE2 has ubiquitin binding [direct assay: PMID 12628920, PMID 12787503]
Other statements:
- CUE2 (active in ribosome) [direct assay: PMID 31219035]